Curated chemical-gene interactions, Comparative Toxicogenomics Database
Organism: Homo sapiens

The compound affects the localization of protein:
- BAX, CYCS (PMID 15916722)

The compound affects the expression of mRNA:
- CASP10, CASP6 (PMID 15916722)

The compound results in increased expression of mRNA:
- TP53 (PMID 15916722)

Interactions in context:
- the compound affects the reaction [TP53 protein affects the expression of BIRC5 mRNA] (PMID 15916722)

Compound: tripchlorolide (MeSH C068051)
